HIZR-1 and HLH-30 control a network of zinc-activated genes
Zinc excess promotes lysosome remodeling by activating HLH-30/TFEB through the action of the high zinc sensor HIZR-1. Ciro Cubillas, et al. bioRxiv. 2026 Feb 24;NA(NA). PMC13160143, F5

A bioinformatic analysis of the promoters of zinc-activated genes identified in this study identified 106 with a match to the HZA enhancer (inside red square). We propose these genes are regulated by HIZR-1, which also regulates its own promoter and the promoter of hlh-30 (red arrows). 94 genes were defined as class HE because the promoter contains a match to the E-box enhancer (inside blue rectangle). We propose these genes are regulated by HLH-30, which also regulates its own promoter (blue arrows). 12 genes were defined as class H because the promoter did not contain a match to the E-box enhancer (outside blue rectangle). Cartoons show DNA as a black helix, transcription start site as a black arrow, and enhancers as red (HZA) or blue (E-box) ovals. Green boxes indicate genes that have similar predicted functions based on gene ontology analysis: autophagy-lysosomal pathway (1), carotenoid metabolism (2), insulin signaling (3), and lipolysis (4)
